D-alanine biosynthesis in Xanthomonas campestris pv. campestris (strain 8004)

Class: Amino-acid biosynthesis

Sub-pathway: D-alanine from L-alanine
Step 1 of 1: Alanine racemase, gene alr (XC_3718), UniProt Q4UQB5, EC 5.1.1.1
  L-alanine = D-alanine [RHEA:20249]
  Cofactors: pyridoxal 5'-phosphate
  Function: Catalyzes the interconversion of L-alanine and D-alanine. May also act on other amino acids.
  Evidence for the pathway: by sequence model
